Crystal structure of mevalonate 3,5-bisphosphate decarboxylase reveals insight into the evolution of decarboxylases in the mevalonate metabolic pathways
Crystal structure of mevalonate 3,5-bisphosphate decarboxylase reveals insight into the evolution of decarboxylases in the mevalonate metabolic pathways. Mizuki Aoki, et al. J Biol Chem. 2022 Jul;298(7):102111. PMC9254496, F7

Feedback regulation system possibly existing in the Thermoplasma-type MVA pathway to control downstream isoprenoid metabolism in P. torridus.Dark and pale blue arrows indicate the enzyme reactions whose metabolic flux might be temporarily increased or kept constant through feedback activation of MBD by GGPP, respectively. The names of major enzymes involved are shown in boxes. GGPP, geranylgeranyl diphosphate; GGPPsyn, GGPP synthase; IPPiso, IPP isomerase; MVA, mevalonate; PPPsyn, polyprenyl diphosphate synthase.
